SBML model, repository KevinJChen/cellcollective: Toll Pathway of Drosophila Signaling Pathway

Publication: PMID 23868318

A limited number of signalling pathways are involved in the specification of cell fate during the development of all animals. Several of these pathways were originally identified in Drosophila. To clarify their roles, and possible cross-talk, we have built a logical model for the nine key signalling pathways recurrently used in metazoan development. In each case, we considered the associated ligands, receptors, signal transducers, modulators, and transcription factors reported in the literature. Implemented using the logical modelling software GINsim, the resulting models qualitatively recapitulate the main characteristics of each pathway, in wild type as well as in various mutant situations (e.g. loss-of-function or gain-of-function). These models constitute pluggable modules that can be used to assemble comprehensive models of complex developmental processes. Moreover, these models of Drosophila pathways could serve as scaffolds for more complicated models of orthologous mammalian pathways. Comprehensive model annotations and GINsim files are provided for each of the nine considered pathways.

Compartments: extracellular; cytosol

Species
- Slmb: symbol S_7; in extracellular; fixed. F-box protein Supernumary limbs (SLMB) UniProt ID: Q9VDE3 Gene Name: slmb Gene ID: 42504
- Nec: symbol S_9; in extracellular; fixed. necrotic (Nec) gene codes for the serine protease inhibitor (Serpin) SPN43Ac UniProt ID: Q6V6F8 Gene Name: nec
- Tube: symbol S_1; in cytosol; initial 0; levels 0-1. Tube adaptor protein UniProt ID: P22812 Gene Name: tub Gene ID: 40554
- Cactus: symbol S_2; in cytosol; initial 0; levels 0-1. a IkB factor Cactus UniProt ID: Q03017 Gene Name: cact Gene ID: 34969
- Toll: symbol S_3; in cytosol; initial 0; levels 0-1. Drosophila Toll receptor family Gene Name: TI Gene ID: 43222
- Pelle: symbol S_4; in cytosol; initial 0; levels 0-1. Pelle is a serine, threonine kinase. UniProt ID: Q05652 Gene Name: pll Gene ID: 432
- Dorsal: symbol S_5; in cytosol; initial 0; levels 0-1. embryonic polarity proteindorsal
- Targets: symbol S_6; in cytosol; initial 0; levels 0-1. Target nodes from the paper [1]
- Dif: symbol S_8; in cytosol; initial 0; levels 0-1. dorsal-related immune responsive gene UniProt ID: P98149 Gene Name: Dif Gene ID: 35
- Spz: symbol S_10; in cytosol; initial 0; levels 0-1. Protein spaetzle of the Toll pathway ligand UniProt ID: P48607
- MyD88: symbol S_11; in cytosol; initial 0; levels 0-1. adaptor protein UniProt ID: Q7K105

Logical rules
- Tube: level 1 if S_11 = 1; otherwise 0
   inputs: MyD88 (activates)
   MyD88 positively regulates Tube [1]
- Cactus: level 1 if not (S_4 = 1 and S_7 = 1); otherwise 0
   inputs: Slmb (activates), Pelle (inhibits)
   Pelle and Slmb inhibit Cactus [1, 2, 3].
- Toll: level 1 if S_10 = 1; otherwise 0
   inputs: Spz (activates)
   Spz activates Toll [1]
- Pelle: level 1 if S_1 = 1; otherwise 0
   inputs: Tube (activates)
   Tube activates Pelle [1, 2, 3].
- Dorsal: level 1 if not (S_2 = 1); otherwise 0
   inputs: Cactus (inhibits)
   Cactus inhibits Dorsal [1]
- Targets: level 1 if S_8 = 1 or S_5 = 1; otherwise 0
   inputs: Dorsal (activates), Dif (activates)
   Dif activates the Target nodes [1]. Dorsal activates the Target nodes [1]
- Dif: level 1 if not (S_2 = 1); otherwise 0
   inputs: Cactus (inhibits)
   Cactus inhibits Dif [1, 2, 3].
- Spz: level 1 if not (S_9 = 1); otherwise 0
   inputs: Nec (inhibits)
   Nec inhibits Spz [1]
- MyD88: level 1 if S_3 = 1; otherwise 0
   inputs: Toll (activates)
   Toll activates MyD88 [1, 2, 3, 4].